Reaction: 2 ubiquinone-8 + 2 H2O = 2 ubiquinol-8 + O2
Mass and charge balanced.
Compounds:
- ubiquinone-8 (MNXM1368798; chebi:61683), C49H74O4, charge 0, SMILES COC1=C(OC)C(=O)C(C/C=C(\C)CC/C=C(\C)CC/C=C(\C)CC/C=C(\C)CC/C=C(\C)CC/C=C(\C)CC/C=C(\C)CCC=C(C)C)=C(C)C1=O
- H2O (WATER; mnx:WATER), H2O, charge 0, SMILES [H]O[H]
- ubiquinol-8 (MNXM191; chebi:61682), C49H76O4, charge 0, SMILES COC1=C(O)C(C)=C(C/C=C(\C)CC/C=C(\C)CC/C=C(\C)CC/C=C(\C)CC/C=C(\C)CC/C=C(\C)CC/C=C(\C)CCC=C(C)C)C(O)=C1OC
- O2 (MNXM735438; chebi:15379), O2, charge 0, SMILES O=O

The same reaction in each source database:
- ModelSEED: O2 + 2 Ubiquinol-8 = 2 H2O + 2 Ubiquinone-8

Names: cyanide-insensitive oxidase; RXN-12352.c.metaexp.CPD-9956_UBIQUINONE-8; cytochrome bd-II oxidase; plant alternative oxidase; ubiquinol oxidase; ubiquinol:O2 oxidoreductase (non-electrogenic); RXN-12352.p.metaexp.CPD-9956_UBIQUINONE-8; ubiquinol oxidase (non-electrogenic)
EC numbers: 1.10.3.11 (ubiquinol oxidase (non-electrogenic))
Source identifiers: ModelSEED rxn37154, ModelSEED rxn37157
MetaNetX MNXR182208
